# C1x-C2x:*-*:C1y+C1y-C1y+C2y; C1y-C2y:*-*:C1x+C1y+C2x-C2x+C1y+C2x
KEGG reaction class RC03282 (atom-type changes at the reaction centre, the different atoms and the matched atoms)

Substrate-product pairs:
- Dihydromonacolin L acid / Monacolin L acid

Reactions:
- Dihydromonacolin L acid + Oxygen + [Reduced NADPH---hemoprotein reductase] <=> Monacolin L acid + [Oxidized NADPH---hemoprotein reductase] + 2 H2O (R10793)
